# ACBP3, acyl-CoA-binding domain 3 (Arabidopsis thaliana)

Lipid-related gene in the LIPID MAPS Proteome Database (LMP009777). Gene ID 828524. UniProt B3H4G6, Q9STX1.

Synonyms: acyl-CoA-binding domain 3; T22A6.60; T22A6_60
Summary: acyl-CoA-binding protein ACBP3. Localized extracellularly in transiently expressed tobacco BY-2 cells and onion epidermal cells. Binds arachidonyl-CoA with high affinity.
Similarity: Contains ACB (acyl-CoA-binding) domain.
GO function: fatty-acyl-CoA binding (IDA)
GO process: defense response (IEP); defense response to bacterium (IMP); defense response to fungus (IMP); fatty acid transport (TAS); response to absence of light (IEP); response to bacterium (IEP)
GO component: extracellular region (IDA)
Domains: Acyl-CoA-binding protein, ACBP; FERM/acyl-CoA-binding protein, 3-helical bundle